A glycan

## Properties
- Mass: 648.6 (Ser/Thr)
- Composition: (Man)4 (Ser/Thr)1

This glycan is (Man)4 (Ser/Thr)1.
KEGG glycan G07055

## Cross-references
- CCSD
- GlyTouCan: G53558DF
- JCGGDB: JCGG-STR003227
